Gluconeogenesis in Thermococcus kodakarensis (strain ATCC BAA-918 / JCM 12380 / KOD1) (Pyrococcus kodakaraensis (strain KOD1))

Class: Carbohydrate biosynthesis

Member: Fructose-1,6-bisphosphate aldolase/phosphatase, gene fbp (TK2164), UniProt Q8NKR9, EC 3.1.3.11, 4.1.2.13
  beta-D-fructose 1,6-bisphosphate + H2O = beta-D-fructose 6-phosphate + phosphate [RHEA:11064] PMID:12065581, PMID:20348906
  beta-D-fructose 1,6-bisphosphate = D-glyceraldehyde 3-phosphate + dihydroxyacetone phosphate [RHEA:14729] PMID:20348906
  Cofactors: Mg(2+)
  Regulation: Activity is enhanced by dithioerythritol, and is slightly inhibited by fructose 2,6-bisphosphate. AMP does not inhibit the enzyme activity.
  Function: Catalyzes two subsequent steps in gluconeogenesis: the aldol condensation of dihydroxyacetone phosphate (DHAP) and glyceraldehyde-3-phosphate (GA3P) to fructose-1,6-bisphosphate (FBP), and the dephosphorylation of FBP to fructose-6-phosphate (F6P) (PubMed:12065581, PubMed:20348906). Does not display hydrolase activity against fructose 2,6-bisphosphate, fructose 6-phosphate, fructose 1-phosphate, glucose 6-phosphate, and glucose 1-phosphate (PubMed:12065581). Exhibits only negligible activity on inositol-1-phosphate (IMP) (PubMed:15317785). Is essential for the growth of T.kodakaraensis under gluconeogenic conditions (PubMed:15317785).
  Evidence for the pathway: experimental (PMID:15317785, PMID:20348906)
Member: Phosphoenolpyruvate carboxykinase [GTP], gene pckG (TK1405), UniProt Q6F494, EC 4.1.1.32
  oxaloacetate + GTP = phosphoenolpyruvate + GDP + CO2 [RHEA:10388] PMID:15231795
  Cofactors: Mn(2+)
  Location: Cytoplasm
  Function: Involved in the gluconeogenesis. Catalyzes the conversion of oxaloacetate (OAA) to phosphoenolpyruvate (PEP), the rate-limiting step in the metabolic pathway that produces glucose from lactate and other precursors derived from the citric acid cycle.
  Evidence for the pathway: curator inference
Member: Triosephosphate isomerase, gene tpiA (TK2129), UniProt Q5JHG3, EC 5.3.1.1
  D-glyceraldehyde 3-phosphate = dihydroxyacetone phosphate [RHEA:18585]
  Location: Cytoplasm
  Evidence for the pathway: by sequence model
